Automatic matches of the figure's words to Homo sapiens gene names (unchecked): APC, CENPH, ACTA2, ACTB, ACTG2, BUB1B, PSEN1, PSEN2, ZW10, ACTG1, BUB3, SMC1A, KIF22, BUB1, ACTA1, SUGT1, PAFAH1B1, ACTC1, SUMO3, MAD2L1, DCTN2, CENPC, CENPE, NFKBIA, TTK, CENPF

Caption: Spindle assembly and orientation checkpoints in fission yeast. The spindle assembly checkpoint inhibits the APC via the Mad1, Mad2, Mph1, Mad3, Bub1, and Bub3 proteins in response to a lack of bipolar attachment of kinetochores to spindle poles. The spindle orientation checkpoint inhibits APC by a pathway that requires Bub1, Bub3, and Mad3 but not Mad1 or Mad2. Microtubule depolymerizing agents activate both spindle assembly and spindle orientation checkpoints. Actin depolymerizing drugs only disrupt astral microtubule interaction with the cell cortex and activate only the spindle orientation checkpoint.
Paper: Disruption of Astral Microtubule Contact with the Cell Cortex Activates a Bub1, Bub3, and Mad3-dependent Checkpoint in Fission Yeast. Sylvie Tournier, et al. Mol Biol Cell. 2004 Jul;15(7):3345-3356. PMC452588, Figure 8
Pathway figure: Spindle assembly and orientation checkpoints in fission yeast
